MetaCyc pathway: cellulose and hemicellulose degradation (cellulolosome)

3 reactions in ModelSEED biochemistry, ordered through shared intermediates.

1. rxn17779 | FAE-III, cinnamoyl ester hydrolase, FAEA, cinnAE, FAE-I, FAE-II | H2O + Feruloyl-polysaccharides <=> 2 H+ + Ferulate + Polysaccharides | EC 3.1.1.73
2. rxn17994 | endo-(1->4)-beta-xylan 4-xylanohydrolase | 1-4-beta-Xylan <=> 1-4-D-xylooligosaccharides | EC 3.2.1.8
3. rxn22754 | [(1->6)-alpha-D-xylo]-(1->4)-beta-D-glucan glucanohydrolase | H2O + Xyloglucan <=> Xyloglucan-tetraose | EC 3.2.1.-

Classes: Cellulose Degradation; Polysaccharide Degradation; Polymeric Compound Degradation; Carbohydrate Degradation; Metabolic Clusters; Degradation/Utilization/Assimilation